Caption: Schematic model proposed for signal perception through QseGE. In the typical signal transduction pathway, histidine kinase (HK) is activated via sensing external stress, binding signal molecules, or stimulation by auxiliary proteins. Once activated, HK transfers a phosphate group to the response regulator (RR), triggering downstream gene expression regulation (left panel). Under standard culture conditions, QseG is anchored to the outer membrane and is an endogenous protein activator, persistently interacting with QseE (HK). This interaction keeps QseE in a constitutively active state (right panel)
Paper: Cryo-EM structure of the QseG-QseE complex reveals an accessory protein-driven two-component system activation mechanism. Piqian Gong, et al. mBio. 2025 Dec;16(12). PMC12691602, F6
Pathway figure: Schematic model proposed for signal perception through QseGE
